Sphingolipid metabolism in Oryza sativa subsp. indica (Rice)

Class: Sphingolipid metabolism

Member: Glucosamine inositolphosphorylceramide transferase 1, gene GINT1, UniProt A2Y6Z7, EC 2.4.99.-
  Cofactors: Mn(2+)
  Location: Membrane; Multi-pass membrane protein
  Function: Essential protein. Glycosyltransferase that mediates the glycosylation of glycosylinositol phosphorylceramides (GIPCs), the major sphingolipids in the plasma membrane; acts as a HexN(Ac)-specific GIPC sugar transferase. Responsible for the glycosylation of a subgroup of GIPCs found in seeds and pollen that contain GlcNAc and GlcN (GlcN(Ac)). Maybe involved in the maintenance of cell-cell adhesion.
  Evidence for the pathway: by similarity
